Alvehag2006_OGTT_GlucoseModel_B (BioModels MODEL1112110001)

Publication: doi:10.1109/CDC.2006.377192, doi:10.1109%2FCDC.2006.377192

This a model from the article:
The Feedback Control of Glucose: On the road to type II diabetes
Alvehag, K.; Martin, C. Proceedings of 45th IEEE Conference on Decision and Control 2006,685-690
Abstract:
This paper develops a mathematical model for the feedback control of glucose regulation in the healthy human being and is based on the work of Sorensen (1985). The proposed model serves as a starting point for modeling type II diabetes. Four agents - glucose and the three hormones insulin, glucagon, and incretins - are assumed to have an effect on glucose metabolism. By letting compartments represent anatomical organs, the model has a close resemblance to a real human body. Mass balance equations that account for blood flows, exchange between compartments, and metabolic sinks and sources are written, and these result in simultaneous dif- ferential equations that are solved numerically. The metabolic sinks and sources - removing or adding glucose, insulin, glucagon, and incretins - describe physiological processes in the body. These processes function as feedback control systems and have nonlinear behaviors. The results of simulations performed for three different clinical test types indicate that the model is successful in simulating intravenous glucose, oral glucose, and meals containing mainly carbohydrates.

Compartments: compartment1 (size 1)

Species
- G_BV: initial 79.4535; fixed
- G_BI: initial 46.7868; fixed
- G_H: initial 91.3179; fixed
- G_G: initial 89.2345; fixed
- G_L: initial 100.445; fixed
- G_K: initial 91.3179; fixed
- G_PV: initial 89; fixed
- G_PI: initial 86.2222; fixed
- M_I_HGP: initial 1; fixed
- f2: initial 0; fixed
- M_I_HGU: initial 1; fixed
- I_B: initial 15.2941; fixed
- I_H: initial 15.2941; fixed
- I_G: initial 15.2941; fixed
- I_L: initial 21.6412; fixed
- I_K: initial 10.7059; fixed
- I_PV: initial 13; fixed
- I_PI: initial 5.35294; fixed
- P: initial 0.155907; fixed
- I: initial 0.188594; fixed
- Q: initial 6.3294; fixed
- Gamma: initial 1; fixed
- G_PN: initial 91.3179; fixed
- I_PN: initial 529.559; fixed
- R_OGA: initial 0; fixed
- GIP_body: initial 0; fixed
- G_gut: initial 0; fixed
- GIP_gut: initial 0; fixed
- r_OGA: initial 0; fixed

Rules and equations
- R_OGA = r_OGA * bw
- Q_G_G = 10.1 - Q_G_PN
- M2 = 0.106495 + epsilon
- X = G_H^3.267 / (131.87^3.267 + 5.932 * G_H^3.024)
- Y = X^delta + fi * GIP_body
- M_Gamma0_HGP = 2.7 * tanh(0.388 * Gamma)
- M_Gamma_HGP = M_Gamma0_HGP - f2
- P_inf = Y
- CHO_M = carbs * 1000 / bw
- G_EMT_puck = {1 / t_CHO * CHO_M * time if time < 1 and time >= 0; otherwise {1 / t_CHO * CHO_M if time >= 1 and time < 4; otherwise {1 / t_CHO * CHO_M - 1 / t_CHO * CHO_M * (time - 4) if time >= 4 and time < 5; otherwise 0}}}
- g_EMT = G_EMT_puck
- checkdiff = {X - I if X > I; otherwise 0}
- S = (M1 * Y + M2 * checkdiff + fi2 * GIP_body) * Q
- r_KGE = {0 if G_K < 0; otherwise {71 + 71 * tanh(0.011 * (G_K - 460)) if G_K < 460; otherwise -330 + 0.872 * G_K}}
- r_PIC = I_PI / ((1 - F_PIC) / F_PIC * 1 / Q_I_P - T_I_P / V_I_PI)
- r_LIC = F_LIC * (Q_I_A * I_H + Q_I_G * I_G + Q_I_PN * I_PN)
- r_PGammaC = r_MGammaC * gamma
- r_KIC = F_KIC * Q_I_K * I_H
- G_H_0 = G_PV_0 + r_B_PGU / Q_G_P
- M_G_PGammaR = 2.9285 - 2.095 * tanh(4.18 * (G_H / G_H_0 - 0.6191))
- G_BV_0 = G_H_0 - r_BGU / Q_G_B
- X_0 = G_H_0^3.267 / (131.87^3.267 + 5.932 * G_H_0^3.024)
- Y_0 = X_0^delta
- G_BI_0 = G_BV_0 - r_BGU * T_B / V_BI
- G_G_0 = G_H_0 - r_GGU / Q_G_G
- G_K_0 = G_H_0
- G_PI_0 = G_PV_0 - r_B_PGU * T_G_P / V_G_PI
- M_G_PGU = G_PI / G_PI_0
- I_H_0 = I_PV_0 / (1 - F_PIC)
- M_I_PGammaR = 1.3102 - 0.61016 * tanh(1.0571 * (I_H / I_H_0 - 0.46981))
- I_B_0 = I_H_0
- I_G_0 = I_H_0
- I_L_0 = I_H_0 / Q_I_L * (Q_I_H - Q_I_P * (1 - F_PIC) - Q_I_K * (1 - F_KIC) - Q_I_B)
- M_Iinf_HGP = 1.2088 - 1.138 * tanh(1.699 * (I_L / I_L_0 - 0.8885))
- M_Iinf_HGU = 2 * tanh(0.549 * I_L / I_L_0)
- I_PI_0 = (1 - T_I_P * F_PIC * Q_I_P / (V_I_PI * (1 - F_PIC))) * I_PV_0
- M_I_PGU = 7.035 + 6.51623 * tanh(0.33827 * (I_PI / I_PI_0 - 5.82113))
- R_PGU = M_I_PGU * M_G_PGU * r_B_PGU
- I_K_0 = I_H_0 * (1 - F_KIC)
- I_0 = X_0
- I_PN_0 = I_H_0 / Q_I_PN * (Q_I_H / (1 - F_LIC) - Q_I_A - Q_I_G - (1 - F_PIC) / (1 - F_LIC) * Q_I_P - Q_I_B / (1 - F_LIC) - Q_I_K * (1 - F_KIC) / (1 - F_LIC))
- r_B_PIR = I_H_0 * (Q_I_H / (1 - F_LIC) - Q_I_A - Q_I_G - (1 - F_PIC) / (1 - F_LIC) * Q_I_P - Q_I_B / (1 - F_LIC) - Q_I_PN - Q_I_K * (1 - F_KIC) / (1 - F_LIC))
- checkdiff1 = {X_0 - I_0 if X_0 > I_0; otherwise 0}
- G_PN_0 = G_H_0
- G_L_0 = 1 / Q_G_L * (Q_G_A * G_H_0 + Q_G_G * G_G_0 + Q_G_PN * G_PN_0 + r_B_HGP - r_B_HGU)
- M_G_HGP = 1.425 - 1.406 * tanh(0.6199 * (G_L / G_L_0 - 0.4969))
- R_HGP = M_I_HGP * M_Gamma_HGP * M_G_HGP * r_B_HGP
- M_G_HGU = 5.6648 + 5.6589 * tanh(2.4375 * (G_L / G_L_0 - 1.48))
- R_HGU = M_I_HGU * M_G_HGU * r_B_HGU
- P_inf_0 = Y_0
- P_0 = P_inf_0
- Qi = (K * Q_0 + gamma * P_0) / (M1 * Y_0 + K)
- S_B_G_H = (M1 * Y_0 + M2 * checkdiff1) * Qi
- r_PIR = S / S_B_G_H * r_B_PIR
- parameter_1 = G_PV * gluc
- d(G_BV)/dt = 1 / V_G_BV * (Q_G_B * (G_H - G_BV) - V_BI / T_B * (G_BV - G_BI))
- d(G_BI)/dt = 1 / V_BI * (V_BI / T_B * (G_BV - G_BI) - r_BGU)
- d(G_H)/dt = 1 / V_G_H * (Q_G_B * G_BV + Q_G_L * G_L + Q_G_K * G_K + Q_G_P * G_PV - Q_G_H * G_H - r_RBCU + r_IVG)
- d(G_G)/dt = 1 / V_G_G * Q_G_G * (G_H - G_G) - r_GGU + r_OGA * bw
- d(G_L)/dt = 1 / V_G_L * (Q_G_A * G_H + Q_G_G * G_G - Q_G_L * G_L + Q_G_PN * G_PN + R_HGP - R_HGU)
- d(G_K)/dt = 1 / V_G_K * (Q_G_K * (G_H - G_K) - r_KGE)
- d(G_PV)/dt = 1 / V_G_PV * (Q_G_P * (G_H - G_PV) - V_G_PI / T_G_P * (G_PV - G_PI))
- d(G_PI)/dt = 1 / V_G_PI * (V_G_PI / T_G_P * (G_PV - G_PI) - R_PGU)
- d(M_I_HGP)/dt = 1 / tao_I * (M_Iinf_HGP - M_I_HGP)
- d(f2)/dt = 1 / tao_gamma * ((M_Gamma0_HGP - 1) / 2 - f2)
- d(M_I_HGU)/dt = 1 / tao_I * (M_Iinf_HGU - M_I_HGU)
- d(I_B)/dt = 1 / V_I_B * Q_I_B * (I_H - I_B)
- d(I_H)/dt = 1 / V_I_H * (Q_I_B * I_B + Q_I_L * I_L + Q_I_K * I_K + Q_I_P * I_PV - Q_I_H * I_H)
- d(I_G)/dt = Q_I_G * (I_H - I_G) / V_I_G
- d(I_L)/dt = 1 / V_I_L * (Q_I_A * I_H + Q_I_G * I_G - Q_I_L * I_L + Q_I_PN * I_PN - r_LIC)
- d(I_K)/dt = 1 / V_I_K * (Q_I_K * (I_H - I_K) - r_KIC)
- d(I_PV)/dt = 1 / V_I_PV * (Q_I_P * (I_H - I_PV) - V_I_PI / T_I_P * (I_PV - I_PI))
- d(I_PI)/dt = 1 / V_I_PI * (V_I_PI / T_I_P * (I_PV - I_PI) - r_PIC)
- d(P)/dt = alpha * (P_inf - P)
- d(I)/dt = beta * (X - I)
- d(Q)/dt = K * (Q_0 - Q) + gamma * P - S
- d(Gamma)/dt = r_MGammaC / V_Gamma * (M_G_PGammaR * M_I_PGammaR - Gamma)
- d(G_PN)/dt = 1 / V_G_PN * Q_G_PN * (G_H - G_PN)
- d(I_PN)/dt = 1 / V_I_PN * (Q_I_PN * (I_H - I_PN) + r_PIR)
- d(GIP_body)/dt = 1 / V_GIP * (GIP_gut / T_GIP - r_M_GIP_C * GIP_body)
- d(G_gut)/dt = -G_gut / T_GE + g_EMT
- d(GIP_gut)/dt = xi * g_EMT * bw - GIP_gut / T_GIP
- d(r_OGA)/dt = (-1 / T_A) * r_OGA + G_gut / (T_A * T_GE)

Parameters
bw = 70; pmu = 7.1756; G_PV_0 = 89; I_PV_0 = 13; gluc = 0.84; carbs = 100; t_meal = 0; V_G_BV = 3.5; V_BI = 4.5; V_G_H = 13.8; V_G_L = 23.5; V_G_G = 11.2
V_G_K = 6.6; V_G_PV = 10.4; V_G_PI = 63; V_G_PN = 1.6; Q_G_B = 5.9; Q_G_H = 43.7; Q_G_A = 2.5; Q_G_L = 12.6; Q_G_K = 10.1; Q_G_P = 15.1; Q_G_PN = 0.5; T_B = 2.1
r_BGU = 70; r_GGU = 20; r_B_PGU = 35; r_B_HGP = 155; r_B_HGU = 20; tao_I = 25; tao_gamma = 65; V_I_B = 0.265; V_I_H = 0.985; V_I_G = 0.945; V_I_L = 1.07; V_I_K = 0.505
V_I_PV = 0.735; V_I_PI = 6.3; V_I_PN = 0.07; Q_I_B = 0.45; Q_I_H = 3.12; Q_I_A = 0.18; Q_I_K = 0.72; Q_I_P = 1.05; Q_I_L = 0.9; Q_I_PN = 0.036; Q_I_G = 0.696; T_I_P = 20
F_LIC = 0.4; F_KIC = 0.3; F_PIC = 0.15; epsilon = 0.03; alpha = 0.048229; beta = 0.93141; K = 0.0079378; M1 = 0.007968; gamma = 0.57493; Q_0 = 6.3294; delta = 1.1141; fi = 0.003
fi2 = 0.0001; V_Gamma = 9930; r_MGammaC = 910; T_A = 22; T_GE = 73; F = 1; xi = 0.009; T_GIP = 25; V_GIP = 9.93; r_M_GIP_C = 0.14; r_IVG = 0; t_CHO = 4
r_RBCU = 10; T_G_P = 5; M_I_HGP_0 = 1; f2_0 = 0; M_I_HGU_0 = 1; r_OGA_0 = 0

Initial assignments
- G_BV = G_BV_0
- G_BI = G_BI_0
- G_H = G_H_0
- G_G = G_G_0
- G_L = G_L_0
- G_K = G_K_0
- G_PV = G_PV_0
- G_PI = G_PI_0
- M_I_HGP = M_I_HGP_0
- f2 = f2_0
- M_I_HGU = M_I_HGU_0
- I_B = I_B_0
- I_H = I_H_0
- I_G = I_G_0
- I_L = I_L_0
- I_K = I_K_0
- I_PV = I_PV_0
- I_PI = I_PI_0
- P = P_0
- I = I_0
- Q = Q_0
- G_PN = G_PN_0
- I_PN = I_PN_0